A compound

[Properties]
* Formula: C31H24O3
* Exact mass: 444.1725
* Mol weight: 444.52

[Classification]
* Pesticides > Pesticides > Rodenticides > Coumarin rodenticides

The compound described above: Difenacoum
KEGG compound C16807

[Cross-references]
* CAS: 56073-07-5
* PubChem: 96023331
* NIKKAJI: J11.112K
